Organism: Salmonella schwarzengrund (strain CVM19633)

Sub-pathway: CMP-3-deoxy-D-manno-octulosonate from 3-deoxy-D-manno-octulosonate and CTP
Step 1 of 1: 3-deoxy-manno-octulosonate cytidylyltransferase, gene kdsB (SeSA_A1102), UniProt B4TRV0, EC 2.7.7.38
  3-deoxy-alpha-D-manno-oct-2-ulosonate + CTP = CMP-3-deoxy-beta-D-manno-octulosonate + diphosphate [RHEA:23448]
  Location: Cytoplasm
  Evidence for the pathway: by sequence model

Pathway: CMP-3-deoxy-D-manno-octulosonate biosynthesis (nucleotide-sugar biosynthesis) in Salmonella schwarzengrund (strain CVM19633).
